DNAJA1: innate immunity interactions
Curated in InnateDB. Organism: Homo sapiens.

SUZ12 physically associates with DNAJA1 (physical association). anti bait coimmunoprecipitation, epithelial cell, prostate gland, PMID 24457600